PRKACG (protein kinase cAMP-activated catalytic subunit gamma)
Homo sapiens, iPTMnet

Substrates (phosphorylation sites) (5):
- BAD (BCL2 associated agonist of cell death): S118 (SIGNOR); S75 (SIGNOR); S99 (SIGNOR); PMID 10230396, 10949026
- CBX3 (chromobox 3): S93 (neXtProt); PMID 16531993
- MYBPC3 (myosin binding protein C3): S275 (SIGNOR); S284 (SIGNOR); S304 (SIGNOR); S311 (SIGNOR); PMID 20151718
- NOS3 (nitric oxide synthase 3): S1177 (SIGNOR); PMID 11729179
- TENT2 (terminal nucleotidyltransferase 2): S116 (SIGNOR); PMID 31057087
